Chemical Genomic-Based Pathway Analyses for Epidermal Growth Factor-Mediated Signaling in Migrating Cancer Cells.
Chemical Genomic-Based Pathway Analyses for Epidermal Growth Factor-Mediated Signaling in Migrating Cancer Cells. Shigeyuki Magi, et al. PLoS One. 2014;9(5):e96776. PMC4018296, F5

(a) Common EGF-induced signaling network among three cancer cell lines. (b∼d) Specific EGF-induced signaling network in (b) A431 cells, (c) EC109 cells, and (d) TT cells. The edge color is decided based on the sign of edges; red indicates positive signaling, and blue indicates negative signaling.

Text mining of the figure suggests these Homo sapiens genes: GSK3A, MAPK10, MAPK11, ROCK2, MAP2K2, HSP90AA1, MAPK14, GSK3B, EGFR, MAP2K1, ROCK1, MAPK12, MAPK3, MAPK1, MAPK13, MAPK9, JUN, EIF2AK3, CYSLTR1, MTOR, MAPK8, FOS, MAP3K15
